Curated chemical-gene interactions, Comparative Toxicogenomics Database
Organism: Rattus norvegicus

The compound affects the expression of mRNA:
- Abcb1a, Abcc6, Abcg5, Abhd1, Abhd14b, Abhd17a, Acaca, Acadl, Aco1, Aco2, Acot12, Acot4, Adam15, Add1, Adh4, Adtrp, Afm, Agt, Agtr1a, Akr1a1, Akr7a2, Akr7a3, Aldh1a1, Aldh1a7, Aldh2, Alkbh7, Ap2m1, Apcs, Apoa4, Apoh, Apool, Arg1, Arl6ip1, Asgr2, Atf5, Atp5f1e, Atp6ap2, Atp6v1a, Atp6v1f, Baat, Bcl6b, Bltp3b, Bmf, Bnip3, Btf3, C1qbp, C1s, C2cd2, C4bpa, C7, C8b, Ca2, Cadps2, Caprin1, Ca3, Casp3, Cbr1, Cdo1, Cept1, Ces2, Cfi, Chp1, Cisd1, Clcn4, Clpp, Clptm1l, Cmbl, Cmpk1, Copg1, Cops4, Coq3, Cox4i1, Cpn1, Cpq, Crem, Csnk2b, Csrp1, Ctnna1, Cyp2a1, Cyp2b2, Cyp2b3, Cyp2d3, Cyp2d4, Cyp2f4, Cyp2j4, Cyp2t1, Cyp3a23-3a1, Cyp3a9, Cyp4a8, Cyp4f6, Dbi, Dcaf11, Dcxr, Decr1, Dexi, Dgat1, Dhcr24, Dhrs4, Dhrs7b, Dhx16, Dmac2l, Dnajc3, Dpp4, Dpyd, Ears2, Echs1, Eci1, Eci2, Eef1g, Ehhadh, Eif4a2, Eif4ebp1, Eif4h, Enc1, Eno1, Enpep, Enpp1, Epcam, Erp29, Esd, Etfb, Faah, Fads2, Fbp1, Fdft1, Fdps, Fdx2, Fmo1, Gamt, Gapdh, Gbe1, Gchfr, Ggh, Gjb1, Gpld1, Gpx1, Gpx4, Grina, Grpel1, Gstt1, Gtf2h5, Gulo, Gzma, H3f3b, Hal, Hao2, Hba-a2, Hbb-b1, Hdc, Hgd (PMID 19483382)
- Hmgn1, Hprt1, Hps5, Hsd17b4, Hsdl2, Htra1, Igf1, Igfals, Igfbp2, Impa1, Inhbe, Isyna1, Itih4, Jak1, Kdelr2, Kdr, Krt8, Lcat, Lcmt1, Lipc, Lox, Lrp3, Man2b1, Map2k2, Masp2, Me1, Mmut, Mro, Mrpl2, Mrpl9, Myadm, Mycbp2, Myo1d, Naa38, Nap1l1, Nat8, Ndrg2, Ndufs5, Ndufv3, Neu2, Nfx1, Nipal2, Nit1, Nme2, Nr1i3, Nr3c1, Oaf, Obp3, Ogdh, Olr59, Ostc, Otc, Pabpc4, Paics, Pccb, Pcsk6, Pctp, Pc, Pdcl3, Pdia3, Pdia6, Pex19, Pgam1, Pgrmc1, Phyh, Pigp, Pklr, Plbd1, Plg, Pls3, Pon2, Ppdpf, Prdx2, Prdx6, Proc, Prpsap1, Psma6, Psmb1, Psmb3, Psmc1, Psmc3, Psmc5, Psmd1, Psmd4, Ptms, Ptprf, Pttg1ip, Pygl, Pzp2, Rab5if, Rida, Rnase4, Rnf103, Rnps1, Rpl11, Rpl13, Rpl15, Rpl17, Rpl23, Rpl3, Rpl32, Rpl4, Rpn2, Rps14, Rps18, Rps19, Rps20, Rps3a, Rps6, Rps8, Rras2, RT1-S3, S1pr1, Sbspon, Sdc2, Sdhc, Sdhd, Serinc3, Serpina1, Serpina10, Serpina4, Serpinf2, Sfxn1, Shmt2, Slc22a1, Slc23a1, Slc25a13, Slc25a3, Slc27a2, Slc39a8, Slc46a1, Slc66a2, Slc6a6, Slco1a1, Sppl2a, Srm, Srprb, Ssx2ip, St3gal6, St6gal1, Suclg1, Surf4, Synj2bp, Tgfbi, Thnsl2, Timm21, Tkfc, Tmbim1, Tmbim6, Tmco1 (PMID 19483382)
- Tmed2, Tmed7, Tmem123, Tmem97, Txn1, Txnl1, Uba52, Ube2n, Ufd1, Ugt1a1, Uqcr11, Vnn1, Wdr26, Ywhag, Zdhhc23, Zwint (PMID 19483382)

The compound results in increased expression of protein:
- Afp (PMID 61145)

Compound: Ethionine (MeSH D005001)
